Pathway figure: Model of YB-1 function
Paper: YB-1 Is Important for Late-Stage Embryonic Development, Optimal Cellular Stress Responses, and the Prevention of Premature Senescence. Zhi Hong Lu, et al. Mol Cell Biol. 2005 Jun;25(11):4625-4637. PMC1140647, F7

Caption: Model of YB-1 function. Many environmental insults or cellular proliferation signals induce the expression and nuclear accumulation of YB-1 in mammalian cells. YB-1 is an integral part of a general cellular stress response signaling pathway required for protecting cells from a variety of stresses. The loss of YB-1 causes the loss of this protective mechanism. Consequently, cells deficient in YB-1 show an increased sensitivity to environmental stresses, leading to premature senescence.
